Organism: Streptococcus pneumoniae serotype 2 (strain D39 / NCTC 7466)

Member: D-alanine--D-alanine ligase, gene ddl (SPD_1484), UniProt Q04J98, EC 6.3.2.4
  2 D-alanine + ATP = D-alanyl-D-alanine + ADP + phosphate + H(+) [RHEA:11224]
  Cofactors: Mg(2+), Mn(2+)
  Location: Cytoplasm
  Evidence for the pathway: by sequence model
Member: Phospho-N-acetylmuramoyl-pentapeptide-transferase, gene mraY (SPD_0307), UniProt Q04MC4, EC 2.7.8.13
  UDP-N-acetyl-alpha-D-muramoyl-L-alanyl-gamma-D-glutamyl-L-lysyl-D-alanyl-D-alanine + di-trans,octa-cis-undecaprenyl phosphate = Mur2Ac(oyl-L-Ala-gamma-D-Glu-L-Lys-D-Ala-D-Ala)-di-trans,octa-cis-undecaprenyl diphosphate + UMP [RHEA:21920]
  Cofactors: Mg(2+)
  Location: Cell membrane; Multi-pass membrane protein
  Evidence for the pathway: by sequence model
Member: UDP-N-acetylglucosamine 1-carboxyvinyltransferase, gene murA1 (SPD_0967), UniProt A0A0H2ZNL3, EC 2.5.1.7
  phosphoenolpyruvate + UDP-N-acetyl-alpha-D-glucosamine = UDP-N-acetyl-3-O-(1-carboxyvinyl)-alpha-D-glucosamine + phosphate [RHEA:18681]
  Location: Cytoplasm
  Evidence for the pathway: by sequence model
Member: UDP-N-acetylenolpyruvoylglucosamine reductase, gene murB (SPD_1222), UniProt Q04JV9, EC 1.3.1.98
  UDP-N-acetyl-alpha-D-muramate + NADP(+) = UDP-N-acetyl-3-O-(1-carboxyvinyl)-alpha-D-glucosamine + NADPH + H(+) [RHEA:12248]
  Cofactors: FAD
  Location: Cytoplasm
  Evidence for the pathway: by sequence model
Member: UDP-N-acetylmuramate--L-alanine ligase, gene murC (SPD_1349), UniProt Q04HS5, EC 6.3.2.8
  UDP-N-acetyl-alpha-D-muramate + L-alanine + ATP = UDP-N-acetyl-alpha-D-muramoyl-L-alanine + ADP + phosphate + H(+) [RHEA:23372]
  Location: Cytoplasm
  Evidence for the pathway: by sequence model
Member: UDP-N-acetylmuramoylalanine--D-glutamate ligase, gene murD (SPD_0598), UniProt Q04LK1, EC 6.3.2.9
  UDP-N-acetyl-alpha-D-muramoyl-L-alanine + D-glutamate + ATP = UDP-N-acetyl-alpha-D-muramoyl-L-alanyl-D-glutamate + ADP + phosphate + H(+) [RHEA:16429]
  Location: Cytoplasm
  Function: Cell wall formation. Catalyzes the addition of glutamate to the nucleotide precursor UDP-N-acetylmuramoyl-L-alanine (UMA).
  Evidence for the pathway: by sequence model
Member: UDP-N-acetylmuramoyl-L-alanyl-D-glutamate--L-lysine ligase, gene murE (SPD_1359), UniProt Q04JL8, EC 6.3.2.7
  UDP-N-acetyl-alpha-D-muramoyl-L-alanyl-D-glutamate + L-lysine + ATP = UDP-N-acetyl-alpha-D-muramoyl-L-alanyl-gamma-D-glutamyl-L-lysine + ADP + phosphate + H(+) [RHEA:17969]
  Location: Cytoplasm
  Function: Catalyzes the addition of L-lysine to the nucleotide precursor UDP-N-acetylmuramoyl-L-alanyl-D-glutamate (UMAG) in the biosynthesis of bacterial cell-wall peptidoglycan.
  Evidence for the pathway: by sequence model
Member: UDP-N-acetylglucosamine--N-acetylmuramyl-(pentapeptide) pyrophosphoryl-undecaprenol N-acetylglucosamine transferase, gene murG (SPD_0599), UniProt Q04LK0, EC 2.4.1.227
  Mur2Ac(oyl-L-Ala-gamma-D-Glu-L-Lys-D-Ala-D-Ala)-di-trans,octa-cis-undecaprenyl diphosphate + UDP-N-acetyl-alpha-D-glucosamine = beta-D-GlcNAc-(1->4)-Mur2Ac(oyl-L-Ala-gamma-D-Glu-L-Lys-D-Ala-D-Ala)-di-trans,octa-cis-undecaprenyl diphosphate + UDP + H(+) [RHEA:23192]
  Location: Cell membrane; Peripheral membrane protein; Cytoplasmic side
  Function: Cell wall formation. Catalyzes the transfer of a GlcNAc subunit on undecaprenyl-pyrophosphoryl-MurNAc-pentapeptide (lipid intermediate I) to form undecaprenyl-pyrophosphoryl-MurNAc-(pentapeptide)GlcNAc (lipid intermediate II).
  Evidence for the pathway: by sequence model
Member: Glutamate racemase, gene murI (SPD_1661), UniProt Q04IS7, EC 5.1.1.3
  L-glutamate = D-glutamate [RHEA:12813]
  Function: Provides the (R)-glutamate required for cell wall biosynthesis.
  Evidence for the pathway: by sequence model
Member: Penicillin-binding protein 2a, gene pbp2a (SPD_1821), UniProt A0A0H2ZMF9, EC 2.4.99.28, 3.4.16.4
  Preferential cleavage: (Ac)2-L-Lys-D-Ala-|-D-Ala. Also transpeptidation of peptidyl-alanyl moieties that are N-acyl substituents of D-alanine.
  [GlcNAc-(1->4)-Mur2Ac(oyl-L-Ala-gamma-D-Glu-L-Lys-D-Ala-D-Ala)](n)-di-trans,octa-cis-undecaprenyl diphosphate + beta-D-GlcNAc-(1->4)-Mur2Ac(oyl-L-Ala-gamma-D-Glu-L-Lys-D-Ala-D-Ala)-di-trans,octa-cis-undecaprenyl diphosphate = [GlcNAc-(1->4)-Mur2Ac(oyl-L-Ala-gamma-D-Glu-L-Lys-D-Ala-D-Ala)](n+1)-di-trans,octa-cis-undecaprenyl diphosphate + di-trans,octa-cis-undecaprenyl diphosphate + H(+) [RHEA:23708]
  Location: Cell membrane; Single-pass type II membrane protein. Secreted, cell wall
  Function: Cell wall formation. Synthesis of cross-linked peptidoglycan (PG) from the lipid intermediates (By similarity). Binds dansylated lipid II and catalyzes the polymerization of glycan chains. Hydrolyzes S2d (N-benzoyl-D-alanylmercaptoacetic acid) molecule, a synthetic thiolester analog of cell wall stem peptide. Active against bocillin, a fluorescent penicillin. No transpeptidase activity with non-fluorescent lysine-containing lipid II as substrate (By similarity).
  Evidence for the pathway: curator inference

Pathway: peptidoglycan biosynthesis (cell wall biogenesis) in Streptococcus pneumoniae serotype 2 (strain D39 / NCTC 7466).
